Selective inhibition of microRNA accessibility by RBM38 is required for p53 activity
Selective inhibition of microRNA accessibility by RBM38 is required for p53 activity. Nicolas Léveillé, et al. Nat Commun. 2011 Oct 25;2:513. PMC3221330, F7

(a) Model for RBM38 function within the p53 pathway. (b) Scheme illustrating possible ways to inactivate or alter (p53 mutation-a, RBM38 methylation-c, other-b) the p53 pathway in breast cancer.

Automatic matches of the figure's words to Homo sapiens gene names (unchecked): RBM38, TP53, SIRT1
